Caption: Schematic of the coagulation cascade and its modulation by peptides derived from venomous animals used in traditional Chinese “worm” medicinesIntrinsic pathway (left) is triggered by contact activation and involves factors XII, XI, IX, and VIII, along with Ca2+ and phospholipids (PL). Extrinsic pathway (right) is triggered by trauma and involves tissue factor (TF) and factor VII. Both pathways converge into the common cascade, leading to the generation of factor Xa, thrombin (IIa), and fibrin clot formation. Peptides from leech, wasp, centipede, and toad venoms target specific coagulation factors at various stages of the cascade (Created in BioRender. Luo, L. (2025) https://BioRender.com/1tevy79)
Paper: Peptides derived from exocrine secretions of venomous animals used as traditional Chinese “worm” medicines. Shian Lai, et al. Zool Res. 2026 Jan 18;47(1). PMC13276644, F2
Pathway figure: Peptides derived from exocrine secretions of venomous animals used as traditional Chinese “worm” medicines
